# amodiaquine
Type: synthetic organic, approved drug

Targets:
 (pIC50 8.0; plasmodium falciparum v1/s; [3H]-hypoxanthine incorporation; PMID 22363211)
 (pIC50 8.3; plasmodium falciparum d6; [3H]-hypoxanthine incorporation; PMID 22363211)
 (pIC50 8.2; plasmodium falciparum tm90c2a; [3H]-hypoxanthine incorporation; PMID 22363211)
 (pIC50 8.0; plasmodium falciparum 7g8; [3H]-hypoxanthine incorporation; PMID 22363211)
 (pIC50 8.1; plasmodium falciparum k1; [3H]-hypoxanthine incorporation; PMID 22363211)
 (pIC50 8.4; plasmodium falciparum nf54; [3H]-hypoxanthine incorporation; PMID 22363211)
 (pIC50 8.0; plasmodium falciparum w2; [3H]-hypoxanthine incorporation; PMID 22363211)